# IZUMO1
Organism: Homo sapiens

Complexes listed under this subunit:
- IZUMO1 x6 [PDB; PDB:5jk9]
- ZP3-IZUMO1 complex: ZP3, IZUMO1 [CORUM; PMID 26897631]
- IZUMO1-JUNO fertilization complex: IZUMO1R x2, IZUMO1 x2 [ComplexPortal, PDB; PMID 14755292, 27309818, 27309808; PDB:5jkd, PDB:5F4E, PDB:5jkc, PDB:5JKC, PDB:5jke, PDB:5f4e]